WRNIP1: pathway-derived functional interactions
Reactome functional interaction network. Organism: Homo sapiens.

WRNIP1 acts on [expression control] CCNK, CD79A, DUSP22, IL4I1, IRF2, TLR10, TLR6, TRAF3.